Biosynthesis of SF2575 in Streptomyces sp. SF2575

Organism: Streptomyces sp. SF2575 (NCBI taxon 746675)
Biosynthetic class: PKS, Type II; saccharide, hybrid/tailoring (glycosyltransferase ssfS6 (evidence: Activity assay); sugar subcluster ssfS1, ssfS2, ssfS3, ssfS4, ssfS5)
Locus: GQ409537.1. Evidence linking the locus to the compound: Knock-out studies; Enzymatic assays
Annotation: completeness complete, quality questionable.

Compounds
- SF2575: C40H43NO15, 777.2633 Da; moieties angelic acid, salicylic acid; SMILES C/C=C(\C)/C(=O)OC1C(OC(CC1O)C2=C(C3=C(C=C2)C(C4CC5C(C(=O)C(=C(C5(C(=O)C4=C3O)OC)O)C(=O)N)OC(=O)C6=CC=CC=C6O)(C)OC)O)C; bioactivity: antibacterial, cytotoxic; structure evidence: NMR [doi:10.7164/antibiotics.45.320]; database ids pubchem:54702959

Genes, in cluster order
- ADE34480.1 (425 aa, + strand): cysteine desulferase. predicted role: biosynthetic, additional; domain order Aminotran_5
- ADE34481.1 (154 aa, + strand): SUF system FeS assembly protein
- ADE34482.1 (112 aa, + strand): hypothetical protein
- ssfO2 (ADE34483.1; 551 aa, - strand): SsfO2. predicted role: biosynthetic, additional; domains DAO
- ssfM4 (ADE34484.1; 343 aa, + strand): SsfM4. predicted role: biosynthetic, additional
- ssfV (ADE34485.1; 330 aa, + strand): SsfV. predicted role: biosynthetic, additional; domain order PKS_AT
- ssfY4 (ADE34486.1; 123 aa, - strand): SsfY4
- ssfM3 (ADE34487.1; 349 aa, + strand): SsfM3. predicted role: biosynthetic, additional
- ssfY3 (ADE34488.1; 291 aa, + strand): SsfY3. predicted role: biosynthetic, additional; domain order Polyketide_cyc2
- ssfY2 (ADE34489.1; 310 aa, + strand): SsfY2. predicted role: resistance
- ssfY1 (ADE34490.1; 314 aa, - strand): SsfY1. predicted role: biosynthetic, additional; domain order Polyketide_cyc2 - Polyketide_cyc2
- ssfU (ADE34491.1; 261 aa, - strand): SsfU. predicted role: biosynthetic, additional; domain order PKS_KR
- ssfS5 (ADE34492.1; 334 aa, + strand): SsfS5. predicted role: biosynthetic, additional; domains RmlD_sub_bind
- ssfL2 (ADE34493.1; 533 aa, + strand): SsfL2. predicted role: biosynthetic, additional; domain order AMP-binding
- ssfX3 (ADE34494.1; 365 aa, - strand): SsfX3
- ssfL1 (ADE34495.1; 543 aa, - strand): SsfL1. predicted role: biosynthetic, additional; domain order AMP-binding
- ssfX2 (ADE34496.1; 338 aa, - strand): SsfX2. predicted role: biosynthetic, additional
- ssfQ (ADE34497.1; 402 aa, - strand): SsfQ
- ssfM2 (ADE34498.1; 331 aa, - strand): SsfM2. predicted role: biosynthetic, additional
- ssfO1 (ADE34499.1; 514 aa, - strand): SsfO1. predicted role: biosynthetic, additional
- ssfP (ADE34500.1; 284 aa, + strand): SsfP. predicted role: biosynthetic, additional
- ssfR (ADE34501.1; 545 aa, - strand): SsfR. predicted role: transport
- ssfT2 (ADE34502.1; 209 aa, + strand): SsfT2. predicted role: regulatory
- ssfN (ADE34503.1; 292 aa, + strand): SsfN. predicted role: biosynthetic, additional; domains fabH
- ssfK (ADE34504.1; 246 aa, + strand): SsfK. predicted role: biosynthetic, additional; domain order PKS_KR
- ssfJ (ADE34505.1; 264 aa, + strand): SsfJ. predicted role: biosynthetic, additional; domain order ECH
- ssfI (ADE34506.1; 415 aa, - strand): SsfI
- ssfH (ADE34507.1; 441 aa, - strand): SsfH. predicted role: biosynthetic, additional; domains SalSyn
- ssfM1 (ADE34508.1; 332 aa, - strand): SsfM1. predicted role: biosynthetic, additional
- ssfG (ADE34509.1; 339 aa, + strand): SsfG. predicted role: biosynthetic; domains ksIII
- ssfS3 (ADE34510.1; 467 aa, + strand): SsfS3
- ssfS4 (ADE34511.1; 311 aa, + strand): SsfS4. predicted role: biosynthetic, additional
- ssfS6 (ADE34512.1; 383 aa, - strand): SsfS6. predicted role: biosynthetic, additional; domains MGT
- ssfF (ADE34525.1; 323 aa, + strand): SsfF. predicted role: biosynthetic, additional
- ssfE (ADE34513.1; 543 aa, + strand): SsfE. predicted role: biosynthetic, additional
- ssfX1 (ADE34514.1; 73 aa, + strand): SsfX1
- ssfS1 (ADE34515.1; 355 aa, + strand): SsfS1. predicted role: biosynthetic, additional; domains NTP_transf_3
- ssfS2 (ADE34516.1; 327 aa, + strand): SsfS2. predicted role: biosynthetic, additional; domain order NAD_binding_4
- ssfT1 (ADE34517.1; 270 aa, - strand): SsfT1. predicted role: regulatory
- ssfA (ADE34518.1; 424 aa, + strand): SsfA. predicted role: biosynthetic; domain order PKS_KS(Iterative-KS)
- ssfB (ADE34519.1; 412 aa, + strand): SsfB. predicted role: biosynthetic; domain order PKS_KS(Iterative-KS)
- ssfC (ADE34520.1; 85 aa, + strand): SsfC. predicted role: biosynthetic, additional; domain order ACP
- ssfD (ADE34521.1; 617 aa, + strand): SsfD. predicted role: biosynthetic, additional; domains GATase_7, Asn_synthase
- ADE34522.1 (616 aa, + strand): hypothetical protein
- ADE34523.1 (131 aa, - strand): hypothetical protein
- ADE34524.1 (322 aa, + strand): AraC family transcriptional regulator. predicted role: regulatory

References: PMID 19908837, PMID 1577660, PMID 21965680, PMID 24022606, doi:10.7164/antibiotics.45.320